Targeting PD-1/PD-L1 pathway in myelodysplastic syndromes and acute myeloid leukemia
Targeting PD-1/PD-L1 pathway in myelodysplastic syndromes and acute myeloid leukemia. Xingcheng Yang, et al. Exp Hematol Oncol. 2022;11:11. PMC8889667, F1

Function of dysregulated PD-1/PD-L1 pathway in MDS. Upon exposure to IFN-γ and TNF-α, PD-L1 levels are increased in MDS blasts via NF-κB and pSTAT1/pSTAT3 activation. Further, TP53 mutation also implicated in PD-L1 upregulation via MYC upregulation and miR-34a downregulation, thus regulating PD-L1 levels at a post-transcriptional level. In CD34+ HSPCs, TP53 mutation and S100A9 upregulate PD-1 via MYC. Furthermore, PD-L1+ MDS blasts mediate pathogenesis through PD-1/PD-L1 signaling, by the following mechanisms: ① blasts expressing PD-L1 confer proliferative advantages, expressing higher levels of CyclinD1/D2/D3 and growing more actively; ② the binding of PD-L1 on MDS blasts with PD-1 on CD34+ HSPCs result in PD-1+CD34+ HSPC apoptosis. ③ the binding of PD-L1 on MDS blasts with PD-1 on CD4+/CD8+ T cells inhibit the activation and proliferation of these effector T cells. MHC, major histocompatibility complex; TNFR, TNF receptor; MT, mutation; pSTAT, phosphorylated signal transducer and activator of transcription

Candidate Homo sapiens genes, from OCR of the figure and alias matching: TP53, MYC, CCND1, S100A9
Candidate Mus musculus genes, from OCR of the figure and alias matching: Myc, Ccnd1, S100a9
